L-homocysteine biosynthesis in Leptospira interrogans serogroup Icterohaemorrhagiae serovar Lai (strain 56601)

Class: Amino-acid biosynthesis

Sub-pathway: L-homocysteine from S-adenosyl-L-homocysteine
Step 1 of 1: Adenosylhomocysteinase, gene ahcY (LB_106), UniProt Q8EXV1, EC 3.13.2.1
  S-adenosyl-L-homocysteine + H2O = L-homocysteine + adenosine [RHEA:21708]
  Cofactors: NAD(+)
  Location: Cytoplasm
  Evidence for the pathway: by sequence model
